Organism: Candida glabrata CBS138
Source: YEASTRACT+
Targets: 34 genes: 0 with DNA binding evidence, 34 with expression evidence, 0 with both
Sign: positive means that the factor raises the gene's expression

Microarray analysis - wt vs TF mutant (indirect evidence; PMID 23229483). Strain CBS138. Condition: Control. Genes negatively regulated (34):
CAGL0B00616g, CAGL0B04433g, CAGL0B04455g, CAGL0D01496g, CAGL0E01265g, CAGL0E01705g, CAGL0E03850g, SDH4, CAGL0I09394g, SDH1, CAGL0J04004g, RME1, CAGL0K05775g, CAGL0L05676g, CAGL0L05786g, CAGL0M01870g, CAGL0M02035g, CAGL0M07271g, CAGL0M09713g, CAGL0M12210g, CAGL0M12232g, CAGL0M12881g, CAGL0M14091g, CDR1, FLR1,
FUR1, PHO84, PUP1, PWP4, RTA1, SUN4, TNR1, YBT1, YOR1

Regulon: STB5 regulon
Systematic name: CAGL0I02552g
